A compound

## Properties
Formula: C17H25N7O6
Exact mass: 423.1866
Mol weight: 423.4237

## Reactions
Blasticidin S + H2O <=> this compound + Ammonia (R03800, EC 3.5.4.23)

This compound is Deaminohydroxyblasticidin S.
KEGG compound C03860

## Cross-references
PubChem: 6596
ChEBI: 16251
PDB-CCD: BLO[PDBj]
NIKKAJI: J2.751.253D
